One subsystem of Published model iRS1597, a genome-scale metabolic model of Arabidopsis thaliana: 13 reactions and 12 genes.
The model file names no subsystems; reactions are grouped by the subsystem or pathway that their identifiers have in BiGG, VMH, KEGG or MetaCyc, so a group may be only a fragment of its pathway.

- NAD+ + D-erythro-3-Methylmalate <=> NADH + CO2 + 2-Oxobutanoate in the cytoplasm. (2R,3S)-3-methylmalate:NAD+ oxidoreductase, encoded by IMD3 [AT1G31180].
- Pyruvate + H+ + 2-Oxobutanoate => CO2 + (S)-2-Aceto-2-hydroxybutanoate in the cytoplasm. pyruvate:2-oxobutanoate acetaldehydetransferase (decarboxylating), encoded by AT2G31810 and CSR1 [AT3G48560].
- (R)-3-Hydroxy-3-methyl-2-oxopentanoate <=> (S)-2-Aceto-2-hydroxybutanoate in the cytoplasm. (S)-2-Aceto-2-hydroxybutanoate:NADP+ oxidoreductase (isomerizing), no gene assigned.
- 2 H+ + (2S)-2-Isopropyl-3-oxosuccinate => 4-Methyl-2-oxopentanoate + CO in the cytoplasm. 2-Oxo-4-methyl-3-carboxypentanoate decarboxylation, no gene assigned.
- H2O + 2-Isopropylmaleate <=> (2S)-2-Isopropylmalate in the cytoplasm. 2-Isopropylmalate hydro-lyase, encoded by AT2G43090.
- H2O + 2-Isopropylmaleate <=> (2R,3S)-3-Isopropylmalate in the cytoplasm. 3-Isopropylmalate hydro-lyase, encoded by AT2G43090 and IIL1 [AT4G13430].
- NADH + H+ + (2S)-2-Isopropyl-3-oxosuccinate <=> NAD+ + (2R,3S)-3-Isopropylmalate in the cytoplasm. 3-Isopropylmalate:NAD+ oxidoreductase, encoded by IMD3 [AT1G31180] or IMD2 [AT1G80560].
- NADPH + H+ + 3-Hydroxy-3-methyl-2-oxobutanoic acid <=> NADP+ + (R)-2,3-Dihydroxy-3-methylbutanoate in the cytoplasm. (R)-2,3-Dihydroxy-3-methylbutanoate:NADP+ oxidoreductase, encoded by AT3G58610.
- (R)-2,3-Dihydroxy-3-methylbutanoate => H2O + 3-Methyl-2-oxobutanoic acid in the cytoplasm. (R)-2,3-Dihydroxy-3-methylbutanoate hydro-lyase, encoded by AT3G23940.
- H2O + Acetyl-CoA + 3-Methyl-2-oxobutanoic acid => CoA + (2S)-2-Isopropylmalate in the cytoplasm. acetyl-CoA:3-methyl-2-oxobutanoate C-acetyltransferase, encoded by (MAML-4 [AT1G18500] or IMS1 [AT1G74040]) or (MAM1 [AT5G23010] or IMS2 [AT5G23020]).
- (R)-2,3-Dihydroxy-3-methylpentanoate => H2O + (S)-3-Methyl-2-oxopentanoic acid in the cytoplasm. (R)-2,3-Dihydroxy-3-methylpentanoate hydro-lyase, encoded by AT3G23940.
- 3-Hydroxy-3-methyl-2-oxobutanoic acid <=> (S)-2-Acetolactate in the cytoplasm. (S)-2-Acetolactate methylmutase, no gene assigned.
- NADP+ + (R)-2,3-Dihydroxy-3-methylpentanoate <=> NADPH + H+ + (R)-3-Hydroxy-3-methyl-2-oxopentanoate in the cytoplasm. (R)-2,3-Dihydroxy-3-methylpentanoate:NADP+ oxidoreductase, encoded by AT3G58610.

Subsystem: Valine, leucine and isoleucine biosynthesis